Senescence and autophagy in cancer
Homo sapiens pathway, WikiPathways WP615
Classified as: cancer pathway; cancer; autophagy pathway; cellular senescence pathway

Senescense and autophagy pathways in cancer.

Proteins on this pathway have targeted assays available via the CPTAC Assay Portal.

Steps of the pathway (the order is not curated; it follows the arrows of the diagram):
1. HRAS -- RAF1
2. RAF1 -- (MAP2K1, MAPK1)
3. (MAP2K1, MAPK1) -- IGFBP7
4. (MAP2K1, MAPK1) -- MAP2K6 (MAP2K3)
5. MAP2K6 (MAP2K3) -- ?
6. ? -- MAPK14
7. MAPK14 -- CDC25B
8. MAPK14 -- CDKN2A
9. ING1 inhibits MDM2
10. ING1 -- TP53
11. MDM2 inhibits TP53
12. MDM2 inhibits RB1
13. TP53 -- ING2
14. TP53 leads to SERPINE1
15. TP53 -- GAD45A
16. SERPINE1 -- PLAT
17. SERPINE1 -- PLAU
18. SERPINE1 -- IGFBP5
19. SERPINE1 -- INS
20. PLAT -- PLAU
21. IGFBP5 -- THBS1
22. THBS1 -- SPARC
23. SPARC -- INS
24. INS -- CXCL14
25. GAD45A -- PCNA
26. RB1 -- CREG1
27. RB1 -- SERPINB2
28. CREG1 inhibits E2F1
29. BRAF -- (MAP2K1, MAPK1)
30. IFNB1 leads to ISRE (dashed line)
31. IFNB1 leads to GAS (dashed line)
32. ISRE leads to IL6 (dashed line)
33. IL6 leads to IL6R
34. GAS leads to IL6 (dashed line)
35. IRF7 leads to ISRE (dashed line)
36. IFNG leads to GAS (dashed line)
37. IRF5 leads to ISRE (dashed line)
38. IGFBP3 -- CD44
39. IGFBP3 -- FN1
40. IGFBP3 -- COL1A1
41. CD44 -- COL1A1
42. COL1A1 -- FN1
43. COL1A1 -- THBS1
44. COL1A1 -- SPARC
45. FN1 -- THBS1
46. IRF1 leads to ISRE (dashed line)
47. IRF1 leads to GAS (dashed line)
48. JUN leads to IGFBP7 (dashed line)
49. GSN -- FN1
50. IFI16 -- TP53
51. IFI16 -- RB1
52. IFI16 -- CDKN1A
53. IFI16 inhibits E2F1
54. CDKN1A -- BMI1
55. CDKN1A -- (SMAD3, SMAD4)
56. BMI1 inhibits CDKN2A
57. BMI1 -- MLL (KMT2A)
58. CDKN2A -- MDM2
59. PI3K? -- pkb?
60. pkb? -- GSK3B
61. GSK3B -- TP53
62. C/EBP-beta (CEBPB) leads to IL8 (CXCL8) (dashed line; PMID 18555778)
63. C/EBP-beta (CEBPB) leads to IL6 (dashed line; PMID 18555778)
64. IL8 (CXCL8) leads to CXCR2 (CDKN1A)
65. IL8 (CXCL8) -- CXCL14
66. IGF1R -- IGF1
67. IGF1 -- IGFBP5
68. NFKB (CDKN1A) leads to CXCL1 (dashed line)
69. NFKB (CDKN1A) leads to IL6 (dashed line)
70. CXCL1 leads to CXCR2 (CDKN1A)
71. (C/EBP-beta (CEBPB), NFKB (CDKN1A)) leads to IL8 (CXCL8) (dashed line)
72. MIR29C inhibits COL1A1 (PMID 18390668)
73. MIR29C inhibits COL3A1 (PMID 18390668)
74. MIR29C inhibits SPARC (PMID 18390668)
75. COL3A1 -- THBS1
76. COL3A1 -- SPARC
77. NFKB (CDKN1A) leads to IL1B (dashed line)
78. NFKB (CDKN1A) leads to IL1A (dashed line)
79. VTN -- SERPINE1
80. VTN -- IGFBP5
81. SRC -- SH3GLB1
82. SH3GLB1 -- UVRAG
83. SH3GLB1 leads to PIK3C3
84. AMBRA1 -- BECN1
85. BECN1 -- UVRAG
86. BECN1 leads to PIK3C3
87. BECN1 -- GeneProduct
88. BCL2 -- TP53
89. (bcl-xL, BCL2) inhibits BECN1
90. FKBP8 inhibits FRAP1 (MTOR)
91. FRAP1 (MTOR) inhibits ULK1
92. FRAP1 (MTOR) -- AKT1S1
93. ULK1 -- GeneProduct
94. ULK1 -- KIAA0652 (ATG13)
95. ULK1 -- RB1CC1
96. CDK4 (CDKN2A):CDK6 (CDKN2A) complex inhibits RB1
97. (MIR29C, MIR29B1, MIR29B2) inhibits CDK6 (CDKN2A) (PMID 19850741, 20086245)
98. GBL (MLST8) leads to FRAP1 (MTOR)
99. CDKN2A -- PTEN
100. PTEN inhibits FRAP1 (MTOR)
101. (MIR29B2, MIR29B1, MIR29C) inhibits PTEN (PMID 21359530, 20086245)
102. ATG7:ATG10 complex -- ATG12:ATG5:ATG16 (ATG5) complex
103. ATG12:ATG5:ATG16 (ATG5) complex -- ATG3:ATG7:ATG4 complex
104. ATG3:ATG7:ATG4 complex -- (MAP1LC3A, MAP1LC3C, MAP1LC3B)
105. ATG3:ATG7:ATG4 complex -- GABARAPL1
106. ATG3:ATG7:ATG4 complex -- GABARAPL2
107. CDK2 (CDKN2A) -- RB1
108. RSL1D1 -- PTEN
109. GABARAP -- GABARAPL1
110. GABARAP -- GABARAPL2
111. SQSTM1 -- (MAP1LC3A, MAP1LC3C, MAP1LC3B)
112. SQSTM1 -- SLC39A3
113. SQSTM1 -- SLC39A2
114. SQSTM1 -- SLC39A1
115. SQSTM1 -- SLC39A4
116. ATG16L1 leads to ATG12:ATG5:ATG16 (ATG5) complex

Also drawn, without a connecting line: MAP2K1; MAPK1; SMAD3; SMAD4; PIK3C3; CDKN1B; RNASEL; CDKN1A; ATG14; ATG17; ATG6; ATG11; IL6ST; TGFB1; COL10A1; CCL3; IL3; MMP-3; CXCL20; CDKN2A; MMP14; IL24; TNFSF15; LAMP1; INHBA; BMP2; MAP2K3; LAMP2; HMGA1; PIP3(16:0/16:0)

Gene products (108): CDKN2A, KMT2A, IGFBP7, IRF1, SQSTM1, IL6, CXCL8, CXCL14, CDKN1A, IGF1R, ATG13, SMAD3, BMI1, LAMP1, IL6R, SLC39A2, ATG12, ATG7, BECN1, PTEN, CREG1, MAP2K1, JUN, GSN, ATG3, COL1A1, VTN, HMGA1, CDKN1B, SERPINB2, CCL3, ING1, IRF5, ATG16L1, INHBA, MMP14, RB1CC1, IL24, MAP1LC3A, COL10A1, ATG10, IL1B, CEBPB, MIR29B2, CD44, ULK1, PIK3C3, IL1A, THBS1, MAP1LC3C, IGFBP3, CDC25B, GABARAPL1, BRAF, MTOR, MDM2, CXCL1, PLAU, RB1, LAMP2, MAP2K3, ING2, SH3GLB1, MIR29C, IGFBP5, IFNB1, IL6ST, SLC39A1, AKT1S1, COL3A1, SRC, MIR29B1, FN1, E2F1, TP53, MAPK14, TGFB1, GABARAP, MAP1LC3B, UVRAG, RSL1D1, BMP2, SLC39A3, MAPK1, IFNG, INS, SLC39A4, IRF7, RNASEL, PLAT, ATG14, RAF1, FKBP8, SMAD4, MLST8, SERPINE1, AMBRA1, GABARAPL2, IL3, IGF1, TNFSF15, HRAS, ATG5, IFI16, SPARC, PCNA, BCL2, GSK3B

Small molecules: PIP3(16:0/16:0) (HMDB0010147)

Diagram labels: AUTOPHAGOSOME
Notes on components:
- CDKN1A: P21/CIP1/WAF1
- ISRE: DNA regulatory element
- JUN: P21/CIP1/WAF1
- GAS: DNA regulatory element
- NFKB (CDKN1A): P21/CIP1/WAF1
References:
- Garzon R et al. (2009) MicroRNA 29b functions in acute myeloid leukemia. Blood. PMID 19850741
- Zhao JJ et al. (2010) microRNA expression profile and identification of miR-29 as a prognostic marker and pathogenetic factor by targeting CDK6 in mantle cell lymphoma. Blood. PMID 20086245
- Wang C et al. (2011) miR-29b regulates migration of human breast cancer cells. Mol Cell Biochem. PMID 21359530
- Sengupta S et al. (2008) MicroRNA 29c is down-regulated in nasopharyngeal carcinomas, up-regulating mRNAs encoding extracellular matrix proteins. Proc Natl Acad Sci U S A. PMID 18390668
- Kuilman T et al. (2008) Oncogene-induced senescence relayed by an interleukin-dependent inflammatory network. Cell. PMID 18555778